Organism: Enterobacteriales
Source: RegPrecise 3
Regulator type: Transcription factor
Regulation mode: activator (repressor)
Genomes: Salmonella typhimurium LT2 (5 genes); Citrobacter koseri ATCC BAA-895 (3 genes); Serratia proteamaculans 568 (3 genes); Escherichia coli str. K-12 substr. MG1655 (5 genes)
Most common sites: TCACGTTATGCGTAACATTG, CAATGTTACGCATAACGTGA, TACAGTTACGCGTAACAGCT, TCACGTTAAAGGTAACAGCT, AGCTGTTACCTTTAACGTGA, TCACGTTATGCGTAACATAG

Regulated gene orthologs, most conserved first:
- idnO (5-keto-D-gluconate 5-reductase (EC 1.1.1.69)): 4 of 4 genomes (STM4483, CKO_02793, Spro_3288, b4266)
- idnR (Positive regulator of L-idonate catabolism): 4 of 4 genomes (STM4481, CKO_02791, Spro_3289, b4264)
- idnD (L-idonate 5-dehydrogenase (EC 1.1.1.264)): 3 of 4 genomes (STM4484, Spro_3287, b4267)
- idnT (L-idonate, D-gluconate, 5-keto-D-gluconate transporter): 2 of 4 genomes (STM4482, b4265)
- idnK (Gluconokinase (EC 2.7.1.12)): 2 of 4 genomes (STM4485, b4268)

Regulog: IdnR - Enterobacteriales
Biological process: Idonate utilization
Effector: L-idonate; 5-dehydro-D-gluconate
Regulator family: LacI
